Possible Homo sapiens genes, matched automatically to the figure's text: STAT1, STAT3, BAX

Caption: The black lines or arrows display the literature-revealed signaling pathway, which is also proven strongly by our using anisomycin in the Jurkat T cell model, whereas the red lines or arrows show our result-revealed novel signaling connection.
Paper: microRNA let-7c is essential for the anisomycin-elicited apoptosis in Jurkat T cells by linking JNK1/2 to AP-1/STAT1/STAT3 signaling. Zhiwei Zhou, et al. Sci Rep. 2016;6:24434. PMC4834478, F8
Pathway figure: microRNA let-7c is essential for the anisomycin-elicited apoptosis in Jurkat T cells by linking JNK1/2 to AP-1/STAT1/STAT3 signaling
